# importin subunit alpha-6/7
KEGG ortholog K15042
Symbol: KPNA5_6

Pathways:
- Nucleocytoplasmic transport (map03013)
- Influenza A (map05164)
- Chemical carcinogenesis - receptor activation (map05207)

Functional classification:
- KEGG Orthology (KO) > Brite Hierarchies > Protein families: genetic information processing > Chromosome and associated proteins
- Chromosome and associated proteins > Eukaryotic type > Centrosome formation proteins > Spindle formation proteins

Genes in model organisms:
- Homo sapiens (human): KPNA6, KPNA5
- Mus musculus (house mouse): Kpna1, Kpna6
- Drosophila melanogaster (fruit fly): Kap-alpha1
- Saccharomyces cerevisiae (budding yeast): SRP1
- Arabidopsis thaliana (thale cress): IMPA-6, IMPA-4, IMPA-7, IMPA-1, MOS6, IMPA-9, IMPA-5, IMPA-8
- Rattus norvegicus (rat): Kpna5, Kpna6
- Danio rerio (zebrafish): kpna6, kpna5
- Schizosaccharomyces pombe (fission yeast): cut15
- Oryza sativa japonica (Japanese rice): 4324088, 4326488, 4327117, 4337853, 4344355

Cross-references:
- TC: 1.I.1.1

References:
- Kohler M et al. Cloning of two novel human importin-alpha subunits and analysis of the expression pattern of the importin-alpha protein family. FEBS Lett 417:104-8 (1997) PMID:9395085
